Text mining of the figure suggests these Homo sapiens genes: EIF4E, ELF2, ELF3, ELF5, EIF5, EIF2A, EIF5B

Caption: Overview of the general eukaryotic translation initiation pathway. The pathway for recruiting initiator transfer RNA (tRNA) to the messenger RNA (mRNA) AUG codon in the context of an 80S ribosome (bottom right) is depicted as a series of major steps, labeled with blue text, linked with black arrows. Individual eukaryotic initiation factor (eIF) cartoons and complexes are labeled with black text and nucleotide hydrolysis/inorganic phosphate release reactions are shown by blue arrows. The broad green arrow indicates the direction of scanning toward the AUG codon. The regulatory reactions leading to eIF2 and eIF4E inhibition are shown with plum and red arrows. All steps are described in the main text, starting with eIF2 activation. The timing of release of some factors from initiating ribosomes/mRNA (eIF4F, eIF4B, or eIF3) is not yet clear, so this is not shown.
Paper: Protein Synthesis Initiation in Eukaryotic Cells. William C. Merrick, et al. Cold Spring Harb Perspect Biol. 2018 Dec;10(12):a033092. PMC6280705, F1
Pathway figure: General eukaryotic translation initiation pathway
